WDR70: pathway-derived functional interactions
Reactome functional interaction network. Organism: Homo sapiens.

- WDR70 acts on [catalysis, shared input] CACTIN, DDX41, DHX8, FAM32A, FAM50A, PRKRIP1, PRPF18, SDE2, SLU7, STEEP1.
- WDR70 is acted on by [catalysis, same complex, shared input] ACIN1, ALYREF, AQR, BCAS2, BUD31, CCDC12, CDC40, CDC5L, CHERP, CRNKL1, CTNNBL1, CWC15, CWC22, DDX39B, DDX46, DDX5, DHX15, EFTUD2, EIF4A3, FUS, GTF2F1, GTF2F2, HNRNPA1, HNRNPA2B1, HNRNPA3, HNRNPC, HNRNPD, HNRNPF, HNRNPH1, HNRNPH2, HNRNPK, HNRNPL, HNRNPM, HNRNPR, HNRNPU, HSPA8, ISY1, MTREX, NCBP1, NCBP2, PCBP1, PCBP2, PHF5A, PLRG1, PNN, POLR2A, POLR2B, POLR2C, POLR2D, POLR2E, POLR2F, POLR2G, POLR2H, POLR2I, POLR2J, POLR2K, POLR2L, PPIE, PPIL1, PPIL2, PPIL3, PQBP1, PRCC, PRPF19, PRPF8, PTBP1, PUF60, RBM10, RBM17, RBM22, RBMX, RNPS1, SAP18, SMNDC1, SNRNP200, SNRNP40, SNRPA1, SNRPB, SNRPB2, SNRPD1, SNRPD2, SNRPD3, SNRPE, SNRPF, SNRPG, SNRPN, SNW1, SRRM1, SRRM2, SRRT, SRSF1, SRSF10, SRSF11, SRSF12, SRSF2, SRSF3, SRSF4, SRSF5, SRSF6, SRSF7, SRSF8, SRSF9, TRA2B, U2SURP, WBP11, XAB2, YBX1, ZNF830.
- WDR70 is acted on by [catalysis, shared input] BUD13, CWC27, DDX42, DHX16, GPKOW, MFAP1, RBMX2, RNF113A, SF3A1, SF3A2, SF3A3, SF3B1, SF3B2, SF3B3, SF3B4, SF3B5, SF3B6, SNIP1.
- WDR70 is functionally linked, without direction, to [same complex, shared input] CASC3, CWC25, DHX35, DHX38, GPATCH1, MAGOH, MAGOHB, NSRP1, PPIG, PPIL4, PPWD1, RBM8A, SYF2, UPF3B, YJU2.